Protein: Akt1 (AKT serine/threonine kinase 1)
Species: Rattus norvegicus
Database: PhosphoSitePlus regulatory sites
Protein type: EC 2.7.11.1; KINASE; Kinase, protein; Oncoprotein; Protein kinase, AGC; Protein kinase, Ser/Thr (non-receptor)
UniProt: P47196

Modified sites with a known effect (4):
- T34 phosphorylation: FLLKNDGtFIGYKER | domain PH | function: enzymatic activity, inhibited | PMID 14560023
- T308 phosphorylation: KDGATMKtFCGTPEY | domain Pkinase | function: molecular association, regulation; protein conformation; phosphorylation; enzymatic activity, induced | process: cell cycle regulation; carcinogenesis, induced; apoptosis, altered; cell growth, induced; cell adhesion, induced; apoptosis, inhibited; signaling pathway regulation | protein binding: BAD (induced) | PMID 11027222; 19435856; 21736902; 22031698; 33321190; 33864097; 34221817; 34335915; 34475824; 34569407
- S473 phosphorylation: RPHFPQFsYSASGTA | domain Pkinase_C | function: activity, induced; molecular association, regulation; intracellular localization; protein conformation; phosphorylation; enzymatic activity, induced | process: cell cycle regulation; apoptosis, altered; cell adhesion, induced; signaling pathway regulation; cell differentiation, altered; autophagy, induced; cell growth, induced; apoptosis, inhibited | protein binding: RAF1 (induced) | note: insulin signaling, PI3K/AKT signaling; inhibits decidualization | PMID 11027222; 11042116; 11443134; 11517188; 14627993; 15665834; 15853465; 16829026; 17079231; 18838385; 19028724; 19435852; 19757038; 20096547; 21736902; 21949366; 22031698; 22046442; 22228770; 24481440; 24577062; 33321190; 33864097; 34057658; 34221817; 34335915; 34475824; 34577062; 35562960; 37237886; 38310251
- S473 O-GlcNAc: RPHFPQFsYSASGTA | domain Pkinase_C | function: phosphorylation | note: O-GlcNAc modification at Akt S473 competes with phosphorylation at Akt S473 | PMID 18570920
